Curated chemical-gene interactions, Comparative Toxicogenomics Database (part 11 of 18)
Organism: Homo sapiens

- [4-(N-methyl-N-nitrosamino)-1-(3-pyridyl)-1-butanone co-treated with the compound] results in increased expression of B4GALT1 mRNA (PMID 21882252)
- Catechin inhibits the reaction [[4-(N-methyl-N-nitrosamino)-1-(3-pyridyl)-1-butanone co-treated with the compound] results in increased expression of B4GALT1 mRNA] (PMID 21882252)
- [4-(N-methyl-N-nitrosamino)-1-(3-pyridyl)-1-butanone co-treated with the compound] results in increased expression of BARHL1 mRNA (PMID 21882252)
- Catechin inhibits the reaction [[4-(N-methyl-N-nitrosamino)-1-(3-pyridyl)-1-butanone co-treated with the compound] results in increased expression of BARHL1 mRNA] (PMID 21882252)
- [4-(N-methyl-N-nitrosamino)-1-(3-pyridyl)-1-butanone co-treated with the compound] results in increased expression of BAX mRNA (PMID 21882252)
- [the compound co-treated with caffeic acid phenethyl ester] results in increased expression of BAX mRNA (PMID 24289642)
- [the compound co-treated with fluoranthene] affects the expression of BAX mRNA (PMID 17690111)
- [the compound co-treated with thymoquinone] results in increased expression of BAX mRNA (PMID 24289642)
- Catechin inhibits the reaction [[4-(N-methyl-N-nitrosamino)-1-(3-pyridyl)-1-butanone co-treated with the compound] results in increased expression of BAX mRNA] (PMID 21882252)
- Nitrogen Oxides inhibits the reaction [the compound results in increased expression of BAX protein] (PMID 16041517)
- [[sodium arsenite results in increased abundance of Arsenic] which co-treated with the compound] results in decreased expression of BAX protein (PMID 32802178)
- TP53 affects the reaction [the compound results in increased expression of BAX mRNA] (PMID 10837373)
- 2,4,5,2',4',5'-hexachlorobiphenyl inhibits the reaction [the compound results in increased expression of BBC3 protein] (PMID 24954032)
- Estradiol inhibits the reaction [the compound results in increased expression of BBC3 protein] (PMID 24954032)
- fostriecin inhibits the reaction [Tetrachlorodibenzodioxin inhibits the reaction [the compound results in increased expression of BBC3 protein]] (PMID 24954032)
- MCL1 protein promotes the reaction [[[sodium arsenite results in increased abundance of Arsenic] which co-treated with the compound] results in decreased expression of BBC3 protein] (PMID 32802178)
- Okadaic Acid inhibits the reaction [2,4,5,2',4',5'-hexachlorobiphenyl inhibits the reaction [the compound results in increased expression of BBC3 protein]] (PMID 24954032)
- Okadaic Acid inhibits the reaction [Estradiol inhibits the reaction [the compound results in increased expression of BBC3 protein]] (PMID 24954032)
- Okadaic Acid inhibits the reaction [Tetrachlorodibenzodioxin inhibits the reaction [the compound results in increased expression of BBC3 protein]] (PMID 24954032)
- [[sodium arsenite results in increased abundance of Arsenic] which co-treated with the compound] results in decreased expression of BBC3 protein (PMID 32802178)
- Tetrachlorodibenzodioxin inhibits the reaction [the compound results in increased expression of BBC3 protein] (PMID 24954032)
- 2,4,5,2',5'-pentachlorobiphenyl inhibits the reaction [the compound results in decreased expression of BCL2 protein] (PMID 20840854)
- 3,4,5,3',4'-pentachlorobiphenyl inhibits the reaction [the compound results in decreased expression of BCL2 protein] (PMID 20840854)
- [the compound co-treated with Nitrogen Oxides] results in increased expression of BCL2 protein (PMID 16041517)
- [the compound co-treated with Resveratrol] results in decreased expression of BCL2 mRNA (PMID 24289642)
- [the compound co-treated with thymoquinone] results in decreased expression of BCL2 mRNA (PMID 24289642)
- the compound inhibits the reaction [Estradiol results in increased expression of BCL2 protein] (PMID 18174961)
- [[sodium arsenite results in increased abundance of Arsenic] which co-treated with the compound] results in increased expression of BCL2L1 protein (PMID 32802178)
- 2-(4-morpholinyl)-8-phenyl-4H-1-benzopyran-4-one promotes the reaction [the compound results in increased expression of BECN1 protein] (PMID 30726812)
- IGF1 protein inhibits the reaction [the compound results in increased expression of BECN1 protein] (PMID 30726812)
- chlorophyllin inhibits the reaction [the compound results in increased expression of BEX1 mRNA] (PMID 19152381)
- Nitrogen Oxides inhibits the reaction [the compound results in increased expression of BID protein] (PMID 16041517)
- Curcumin inhibits the reaction [the compound results in decreased expression of BIRC5 protein] (PMID 24664296)
- Vitamin E inhibits the reaction [the compound results in decreased expression of BIRC5 protein] (PMID 24664296)
- [Ethanol co-treated with the compound] results in increased expression of BLVRA mRNA (PMID 35412187)
- [4-(N-methyl-N-nitrosamino)-1-(3-pyridyl)-1-butanone co-treated with the compound] results in increased expression of BOLA3 mRNA (PMID 21882252)
- Catechin inhibits the reaction [[4-(N-methyl-N-nitrosamino)-1-(3-pyridyl)-1-butanone co-treated with the compound] results in increased expression of BOLA3 mRNA] (PMID 21882252)
- the compound inhibits the reaction [Estradiol results in increased expression of BRCA1 mRNA] (PMID 16489025)
- the compound promotes the reaction [BRCA1 protein binds to NFE2L2 promoter] (PMID 21507987)
- the compound promotes the reaction [[BRCA1 protein binds to NFE2L2 promoter] which results in increased expression of NFE2L2 mRNA] (PMID 21507987)
- the compound promotes the reaction [BRCA1 protein binds to UGT1A1 promoter] (PMID 21507987)
- the compound promotes the reaction [[BRCA1 protein binds to UGT1A1 promoter] which results in increased expression of UGT1A1 mRNA] (PMID 21507987)
- the compound promotes the reaction [BRCA1 protein binds to UGT1A9 promoter] (PMID 21507987)
- the compound promotes the reaction [[BRCA1 protein binds to UGT1A9 promoter] which results in increased expression of UGT1A9 mRNA] (PMID 21507987)
- BRCA1 inhibits the reaction [the compound results in increased abundance of Reactive Oxygen Species] (PMID 22192953)
- BRCA1 protein affects the reaction [the compound results in increased expression of CYP1A1 mRNA] (PMID 21507987)
- BRCA1 protein affects the reaction [the compound results in increased expression of NFE2L2 protein] (PMID 21507987)
- BRCA1 protein affects the reaction [the compound results in increased expression of UGT1A1 mRNA] (PMID 21507987)
- BRCA1 protein affects the reaction [the compound results in increased expression of UGT1A1 protein] (PMID 21507987)
- BRCA1 protein affects the reaction [the compound results in increased expression of UGT1A9 mRNA] (PMID 21507987)
- BRCA1 protein affects the reaction [the compound results in increased expression of UGT1A9 protein] (PMID 21507987)
- BRCA1 protein affects the susceptibility to the compound (PMID 21507987)
- NFE2L2 protein affects the reaction [BRCA1 protein affects the susceptibility to the compound] (PMID 21507987)
- NFE2L2 protein inhibits the reaction [BRCA1 inhibits the reaction [the compound results in increased abundance of Reactive Oxygen Species]] (PMID 22192953)
- TP53 protein promotes the reaction [the compound results in decreased expression of BRCA1 mRNA] (PMID 11782367)
- UGT1A1 protein affects the reaction [BRCA1 protein affects the susceptibility to the compound] (PMID 21507987)
- UGT1A9 protein affects the reaction [BRCA1 protein affects the susceptibility to the compound] (PMID 21507987)
- chlorophyllin inhibits the reaction [the compound results in increased expression of C6ORF15 mRNA] (PMID 19152381)
- [the compound co-treated with 1,2,5,6-dibenzanthracene] affects the expression of CA3 mRNA (PMID 17690111)
- [the compound co-treated with benzo(b)fluoranthene] affects the expression of CA3 mRNA (PMID 17690111)
- [the compound co-treated with dibenzo(a,l)pyrene] affects the expression of CA3 mRNA (PMID 17690111)
- [Air Pollutants results in increased abundance of [the compound co-treated with ceric oxide]] which results in decreased expression of CA9 protein (PMID 36982514)
- the compound inhibits the reaction [cobaltous chloride results in increased expression of CA9 mRNA] (PMID 20228066)
- the compound inhibits the reaction [cobaltous chloride results in increased expression of CA9 protein] (PMID 20228066)
- PARG affects the reaction [the compound results in increased expression of CACYBP protein] (PMID 25628927)
- [Soot co-treated with the compound] results in decreased expression of CAPG protein modified form (PMID 24464499)
- [the compound co-treated with dibenzo(a,l)pyrene] results in increased expression of CAPN2 mRNA (PMID 17690111)
- [2-(4-morpholinyl)-8-phenyl-4H-1-benzopyran-4-one co-treated with the compound] results in increased cleavage of CASP1 protein (PMID 30726812)
- IGF1 protein inhibits the reaction [the compound results in increased cleavage of CASP1 protein] (PMID 30726812)
- 2,4,5,2',4',5'-hexachlorobiphenyl inhibits the reaction [the compound results in increased cleavage of CASP3 protein] (PMID 24954032)
- [[ABT-737 co-treated with the compound] co-treated with [sodium arsenite results in increased abundance of Arsenic]] results in decreased cleavage of CASP3 protein (PMID 32802178)
- Clotrimazole inhibits the reaction [the compound results in increased expression of CASP3 mRNA] (PMID 24239969)
- CYP1B1 mutant form inhibits the reaction [the compound results in increased expression of CASP3 mRNA] (PMID 24239969)
- Estradiol inhibits the reaction [the compound results in increased cleavage of CASP3 protein] (PMID 24954032)
- fostriecin inhibits the reaction [Tetrachlorodibenzodioxin inhibits the reaction [the compound results in increased cleavage of CASP3 protein]] (PMID 24954032)
- MCL1 protein affects the reaction [[[ABT-737 co-treated with the compound] co-treated with [sodium arsenite results in increased abundance of Arsenic]] results in decreased cleavage of CASP3 protein] (PMID 32802178)
- MCL1 protein inhibits the reaction [Sirolimus inhibits the reaction [[[ABT-737 co-treated with the compound] co-treated with [sodium arsenite results in increased abundance of Arsenic]] results in decreased cleavage of CASP3 protein]] (PMID 32802178)
- MCL1 protein inhibits the reaction [Wortmannin inhibits the reaction [[[ABT-737 co-treated with the compound] co-treated with [sodium arsenite results in increased abundance of Arsenic]] results in decreased cleavage of CASP3 protein]] (PMID 32802178)
- MCL1 protein promotes the reaction [[[ABT-737 co-treated with the compound] co-treated with [sodium arsenite results in increased abundance of Arsenic]] results in decreased cleavage of CASP3 protein] (PMID 32802178)
- Nitrogen Oxides inhibits the reaction [the compound results in increased cleavage of CASP3 protein] (PMID 16041517)
- Okadaic Acid inhibits the reaction [2,4,5,2',4',5'-hexachlorobiphenyl inhibits the reaction [the compound results in increased cleavage of CASP3 protein]] (PMID 24954032)
- Okadaic Acid inhibits the reaction [Estradiol inhibits the reaction [the compound results in increased cleavage of CASP3 protein]] (PMID 24954032)
- Okadaic Acid inhibits the reaction [Tetrachlorodibenzodioxin inhibits the reaction [the compound results in increased cleavage of CASP3 protein]] (PMID 24954032)
- Sirolimus inhibits the reaction [[[ABT-737 co-treated with the compound] co-treated with [sodium arsenite results in increased abundance of Arsenic]] results in decreased cleavage of CASP3 protein] (PMID 32802178)
- Tetrachlorodibenzodioxin inhibits the reaction [the compound results in increased cleavage of CASP3 protein] (PMID 24954032)
- USP7 protein affects the reaction [[[ABT-737 co-treated with the compound] co-treated with [sodium arsenite results in increased abundance of Arsenic]] results in decreased cleavage of CASP3 protein] (PMID 32802178)
- Wortmannin inhibits the reaction [[[ABT-737 co-treated with the compound] co-treated with [sodium arsenite results in increased abundance of Arsenic]] results in decreased cleavage of CASP3 protein] (PMID 32802178)
- CYP1B1 mutant form inhibits the reaction [the compound results in increased expression of CASP7 mRNA] (PMID 24239969)
- [the compound co-treated with TNFSF10 protein] results in increased cleavage of CASP8 protein (PMID 22951985)
- the compound promotes the reaction [FASLG protein results in increased cleavage of CASP8 protein] (PMID 22951985)
- Nitrogen Oxides inhibits the reaction [the compound results in increased cleavage of CASP8 protein] (PMID 16041517)
- Nitrogen Oxides inhibits the reaction [the compound results in increased cleavage of CASP9 protein] (PMID 16041517)
- alpha-naphthoflavone inhibits the reaction [the compound results in decreased activity of CAT protein] (PMID 20600218)
- the compound inhibits the reaction [Silymarin results in increased activity of CAT protein] (PMID 20600218)
- CAT promoter SNP promotes the reaction [the compound results in increased abundance of benzo(a)pyrene-DNA adduct] (PMID 23325794)
- CAT promotes the reaction [CYP1B1 gene SNP inhibits the reaction [the compound results in increased abundance of benzo(a)pyrene-DNA adduct]] (PMID 23325794)
- CAT protein inhibits the reaction [the compound results in increased expression of CXCL8] (PMID 21316925)
- Silymarin inhibits the reaction [the compound results in decreased activity of CAT protein] (PMID 20600218)
- 1,2-bis(2-aminophenoxy)ethane N,N,N',N'-tetraacetic acid acetoxymethyl ester inhibits the reaction [the compound results in increased expression of CCL1 mRNA] (PMID 16679317)
- 1,2-bis(2-aminophenoxy)ethane N,N,N',N'-tetraacetic acid acetoxymethyl ester inhibits the reaction [the compound results in increased secretion of CCL1 protein] (PMID 16679317)
- 2-aminoethoxydiphenyl borate inhibits the reaction [the compound results in increased expression of CCL1 mRNA] (PMID 16679317)
- 2-aminoethoxydiphenyl borate inhibits the reaction [the compound results in increased secretion of CCL1 protein] (PMID 16679317)
- 3'-methoxy-4'-nitroflavone inhibits the reaction [the compound results in increased expression of and results in increased secretion of CCL1 protein] (PMID 16679317)
- 3'-methoxy-4'-nitroflavone inhibits the reaction [the compound results in increased expression of CCL1 mRNA] (PMID 16679317)
- alpha-naphthoflavone inhibits the reaction [the compound results in increased expression of CCL1] (PMID 16679317)
- the compound results in increased expression of and results in increased secretion of CCL1 protein (PMID 16679317)
- Resveratrol inhibits the reaction [the compound results in increased expression of CCL1] (PMID 16679317)
- the compound results in increased degradation of and results in decreased expression of CCNB1 protein (PMID 29126329)
- 2,4,5,2',5'-pentachlorobiphenyl affects the reaction [the compound results in decreased expression of CCND1 protein] (PMID 20840854)
- [the compound co-treated with caffeic acid phenethyl ester] results in decreased expression of CCND1 mRNA (PMID 24289642)
- [the compound co-treated with Resveratrol] results in decreased expression of CCND1 mRNA (PMID 24289642)
- [the compound co-treated with thymoquinone] results in decreased expression of CCND1 mRNA (PMID 24289642)
- CCND1 protein promotes the reaction [the compound results in increased expression of E2F1 protein] (PMID 16406622)
- Folic Acid affects the reaction [the compound results in increased expression of CCND1 protein] (PMID 30020114)
- MIR34C mRNA promotes the reaction [the compound results in increased expression of CCND1] (PMID 24362009)
- Tretinoin inhibits the reaction [the compound results in increased expression of CCND1 protein] (PMID 16406622)
- [the compound co-treated with Calcitriol] results in increased expression of CD14 protein (PMID 29524502)
- the compound promotes the reaction [Calcitriol results in increased expression of CD14 mRNA] (PMID 19244278)
- the compound promotes the reaction [Lithocholic Acid results in increased expression of CD14 mRNA] (PMID 19244278)
- the compound inhibits the reaction [Lipopolysaccharides results in increased expression of CD83 protein] (PMID 11884429)
- 1-aminobenzotriazole inhibits the reaction [the compound results in increased expression of CD86 protein] (PMID 21742781)
- CLSPN mRNA affects the reaction [the compound results in decreased phosphorylation of CDC25A protein] (PMID 19464357)
- [the compound co-treated with benzo(b)fluoranthene] affects the expression of CDH1 mRNA (PMID 17690111)
- [the compound co-treated with fluoranthene] affects the expression of CDH1 mRNA (PMID 17690111)
- LINC00673 affects the reaction [the compound results in decreased expression of CDH1 protein] (PMID 31778776)
- [the compound co-treated with dibenzo(a,l)pyrene] results in increased expression of CDH2 mRNA (PMID 17690111)
- the compound inhibits the reaction [[ETV2 protein co-treated with GATA2 protein] results in decreased expression of CDH5 mRNA] (PMID 31404653)
- the compound inhibits the reaction [[ETV2 protein co-treated with GATA2 protein] results in decreased expression of CDH5 protein] (PMID 31404653)
- CDK4 protein promotes the reaction [the compound results in increased expression of E2F1 protein] (PMID 16406622)
- Folic Acid affects the reaction [the compound results in increased expression of CDK4 protein] (PMID 30020114)
- 2,4,5,2',5'-pentachlorobiphenyl promotes the reaction [the compound results in increased expression of CDKN1A protein] (PMID 20840854)
- 2-methyl-2H-pyrazole-3-carboxylic acid (2-methyl-4-o-tolylazophenyl)amide inhibits the reaction [[Air Pollutants results in increased abundance of the compound] which results in increased expression of CDKN1A mRNA] (PMID 36982514)
- 2-methyl-2H-pyrazole-3-carboxylic acid (2-methyl-4-o-tolylazophenyl)amide inhibits the reaction [[Air Pollutants results in increased abundance of the compound] which results in increased expression of CDKN1A protein] (PMID 36982514)
- 2-methyl-2H-pyrazole-3-carboxylic acid (2-methyl-4-o-tolylazophenyl)amide inhibits the reaction [the compound results in increased expression of CDKN1A mRNA] (PMID 24361490)
- 3,4,5,3',4'-pentachlorobiphenyl promotes the reaction [the compound results in increased expression of CDKN1A protein] (PMID 20840854)
- [Air Pollutants results in increased abundance of [the compound co-treated with ceric oxide]] which results in increased expression of CDKN1A mRNA (PMID 36982514)
- [Air Pollutants results in increased abundance of [the compound co-treated with ceric oxide]] which results in increased expression of CDKN1A protein (PMID 36982514)
- [Air Pollutants results in increased abundance of the compound] which results in increased expression of CDKN1A mRNA (PMID 36982514)
- [Air Pollutants results in increased abundance of the compound] which results in increased expression of CDKN1A protein (PMID 36982514)
- alpha-naphthoflavone inhibits the reaction [the compound promotes the reaction [eupatorin-5-methyl ether results in increased expression of CDKN1A protein]] (PMID 23994263)
- alpha-naphthoflavone inhibits the reaction [the compound results in increased expression of CDKN1A mRNA] (PMID 21887816, 24361490)
- [the compound co-treated with 1-methylphenanthrene] affects the expression of CDKN1A mRNA (PMID 17690111)
- [the compound co-treated with caffeic acid phenethyl ester] results in increased expression of CDKN1A mRNA (PMID 24289642)
- [the compound co-treated with dibenzo(a,l)pyrene] results in increased expression of CDKN1A mRNA (PMID 17690111)
- [the compound co-treated with fluoranthene] affects the expression of CDKN1A mRNA (PMID 17690111)
- [the compound co-treated with Resveratrol] results in increased expression of CDKN1A mRNA (PMID 24289642)
- [the compound co-treated with thymoquinone] results in increased expression of CDKN1A mRNA (PMID 24289642)
- the compound inhibits the reaction [Estradiol results in decreased expression of CDKN1A protein] (PMID 18174961)
- the compound promotes the reaction [eupatorin-5-methyl ether results in increased expression of CDKN1A protein] (PMID 23994263)
- [ellipticine results in increased susceptibility to the compound] which results in increased expression of CDKN1A protein (PMID 29471073)
- Estradiol affects the reaction [the compound results in increased expression of CDKN1A mRNA] (PMID 18174961)
- Estradiol inhibits the reaction [the compound results in increased expression of CDKN1A protein] (PMID 18174961)
- [Etoposide results in increased susceptibility to the compound] which results in increased expression of CDKN1A protein (PMID 29471073)
- Hexachlorocyclohexane affects the reaction [the compound results in increased expression of CDKN1A mRNA] (PMID 18174961)
- pifithrin inhibits the reaction [[Air Pollutants results in increased abundance of the compound] which results in increased expression of CDKN1A mRNA] (PMID 36982514)
- pifithrin inhibits the reaction [[Air Pollutants results in increased abundance of the compound] which results in increased expression of CDKN1A protein] (PMID 36982514)
- pifithrin inhibits the reaction [the compound results in increased expression of CDKN1A mRNA] (PMID 21887816, 24361490)
- Pravastatin inhibits the reaction [the compound results in decreased degradation of CDKN1A protein] (PMID 15625077)
- TP53 mutant form inhibits the reaction [the compound results in increased expression of CDKN1A mRNA] (PMID 24361490)
- TP53 protein affects the reaction [the compound results in increased expression of CDKN1A mRNA] (PMID 28882572)
- [TP53 protein affects the susceptibility to the compound] which results in increased expression of CDKN1A protein (PMID 29471073)
- TP53 protein promotes the reaction [[ellipticine results in increased susceptibility to the compound] which results in increased expression of CDKN1A protein] (PMID 29471073)
- TP53 protein promotes the reaction [[Etoposide results in increased susceptibility to the compound] which results in increased expression of CDKN1A protein] (PMID 29471073)
- [Air Pollutants results in increased abundance of [the compound co-treated with ceric oxide]] which results in decreased expression of CDKN1B protein (PMID 36982514)
- 2-methyl-2H-pyrazole-3-carboxylic acid (2-methyl-4-o-tolylazophenyl)amide inhibits the reaction [the compound results in increased expression of CDKN2A mRNA] (PMID 35182551)
- [the compound co-treated with 1-methylphenanthrene] affects the expression of CEACAM5 mRNA (PMID 17690111)
- [the compound co-treated with dibenzo(a,l)pyrene] affects the expression of CEACAM5 mRNA (PMID 17690111)
- [the compound co-treated with 1-methylphenanthrene] affects the expression of CEACAM6 mRNA (PMID 17690111)
- [the compound co-treated with dibenzo(a,l)pyrene] affects the expression of CEACAM6 mRNA (PMID 17690111)
- PARG affects the reaction [the compound results in increased expression of CFL1 protein] (PMID 25628927)
- the compound inhibits the reaction [CGA results in increased abundance of Testosterone] (PMID 21737371)
- 2-methyl-2H-pyrazole-3-carboxylic acid (2-methyl-4-o-tolylazophenyl)amide inhibits the reaction [the compound results in increased expression of CGB3 mRNA] (PMID 24361490)
- alpha-naphthoflavone inhibits the reaction [the compound results in increased expression of CGB3 mRNA] (PMID 24361490)
- Colforsin promotes the reaction [the compound results in increased expression of CGB3 mRNA] (PMID 24361490)
- pifithrin inhibits the reaction [the compound results in increased expression of CGB3 mRNA] (PMID 24361490)
- TP53 mutant form inhibits the reaction [the compound results in increased expression of CGB3 mRNA] (PMID 24361490)
- CLSPN mRNA affects the reaction [the compound results in increased phosphorylation of CHEK1 protein] (PMID 19464357)
- cobaltous chloride promotes the reaction [the compound results in increased phosphorylation of CHEK1 protein] (PMID 20228066)
- [the compound co-treated with Resveratrol] results in decreased expression of CHUK mRNA (PMID 24289642)
- [the compound co-treated with thymoquinone] results in decreased expression of CHUK mRNA (PMID 24289642)
- [Soot co-treated with the compound] results in increased expression of CIAPIN1 protein modified form (PMID 24464499)
- CLSPN mRNA affects the susceptibility to the compound (PMID 19464357)
- [Soot co-treated with the compound] results in increased expression of CORO1C protein (PMID 24464499)
- [4-(N-methyl-N-nitrosamino)-1-(3-pyridyl)-1-butanone co-treated with the compound] results in increased expression of COX17 mRNA (PMID 21882252)
- Catechin inhibits the reaction [[4-(N-methyl-N-nitrosamino)-1-(3-pyridyl)-1-butanone co-treated with the compound] results in increased expression of COX17 mRNA] (PMID 21882252)
- [the compound co-treated with fluoranthene] affects the expression of CP mRNA (PMID 17690111)
- CREB1 protein affects the reaction [the compound results in increased expression of MUC5AC mRNA] (PMID 33421718)
- CREB1 protein affects the reaction [the compound results in increased expression of MUC5AC protein] (PMID 33421718)
- [Soot co-treated with the compound] results in increased expression of CRK protein modified form (PMID 24464499)
- CTLA4 gene SNP affects the susceptibility to the compound (PMID 28807506)
- Methionine inhibits the reaction [the compound results in increased expression of CTSB protein] (PMID 22138271)
- Fulvestrant inhibits the reaction [the compound analog results in increased expression of CTSD mRNA] (PMID 19365803)
- Fulvestrant inhibits the reaction [the compound results in increased expression of CTSD mRNA] (PMID 19365803)
- chlorophyllin inhibits the reaction [the compound results in increased expression of CXCL10 mRNA] (PMID 19152381)
- Acetylcysteine inhibits the reaction [the compound results in increased expression of CXCL8] (PMID 21316925)
- Acetylcysteine inhibits the reaction [the compound results in increased expression of CXCL8 mRNA] (PMID 11306435)
- the compound affects the reaction [IL1B protein affects the expression of CXCL8 mRNA] (PMID 35405071)
- [the compound co-treated with CXCL8 protein] results in decreased abundance of NADP (PMID 28238931)
- [the compound co-treated with CXCL8 protein] results in increased abundance of Glutathione Disulfide (PMID 28238931)
- the compound promotes the reaction [CXCL8 protein results in decreased abundance of Glutathione] (PMID 28238931)
- [CXCL8 protein co-treated with the compound] results in increased abundance of the compound metabolite (PMID 28238931)
- CXCL8 protein promotes the reaction [the compound results in increased expression of CYP1A1 mRNA] (PMID 28238931)
- CXCL8 protein promotes the reaction [the compound results in increased expression of CYP1B1 mRNA] (PMID 28238931)
- CXCL8 protein results in decreased metabolism of the compound (PMID 28238931)
- Ketoconazole inhibits the reaction [the compound results in increased expression of CXCL8 protein] (PMID 21753779)
- pyrrolidine dithiocarbamic acid inhibits the reaction [the compound results in increased expression of CXCL8 mRNA] (PMID 11306435)
- SB 203580 inhibits the reaction [the compound results in increased expression of CXCL8 mRNA] (PMID 11306435)
- Nitrogen Oxides inhibits the reaction [the compound affects the localization of CYCS protein] (PMID 16041517)
- [bisphenol A co-treated with 2,4,5,2',4',5'-hexachlorobiphenyl co-treated with the compound co-treated with perfluorooctane sulfonic acid] results in decreased expression of CYP19A1 protein (PMID 34929288)
- [bisphenol A co-treated with 2,4,5,2',4',5'-hexachlorobiphenyl co-treated with the compound co-treated with perfluorooctane sulfonic acid] results in increased expression of CYP19A1 mRNA (PMID 34929288)
- 1,2-bis(2-aminophenoxy)ethane N,N,N',N'-tetraacetic acid acetoxymethyl ester inhibits the reaction [the compound results in increased expression of CYP1A1 mRNA] (PMID 16679317)
- 1-nitropyrene inhibits the reaction [the compound results in increased expression of CYP1A1 mRNA] (PMID 16280210)
- 1-nitropyrene inhibits the reaction [the compound results in increased expression of CYP1A1 protein] (PMID 16280210)
- 2-((2,6-dichlorophenyl)amino)benzeneacetic acid 4-(3H-1,2-dithiol-3-thione-5-yl)phenyl ester inhibits the reaction [the compound results in increased activity of CYP1A1 protein] (PMID 19276279)
- 2-(2-amino-3-methoxyphenyl)-4H-1-benzopyran-4-one inhibits the reaction [the compound results in increased expression of CYP1A1 mRNA] (PMID 20464547)
- 2,4,3',5'-tetramethoxystilbene promotes the reaction [the compound results in increased expression of CYP1A1 mRNA] (PMID 21669939)

Compound: Benzo(a)pyrene (MeSH D001564)
